Automatic matches of the figure's words to Homo sapiens gene names (unchecked): PDLIM7, NFKB1, MYC, BCL2L1, TNIP2, BCL6, TP53, TP63, TP73, MIR34A, MIR155

Caption: EBV-mediated critical cellular signaling is shown in HL and EBV-positive DLBCL of the elderly. LMP-1 gene polymorphisms associate with enhanced NF-κB activation, which not only increases the expression of cycling D1, BclXL, FLIP1, and Surviving to induce lymphomagenesis, but also inhibits apoptosis mediated by up-regulation of different anti-apoptotic proteins. MicroRNA, such as miR-34a, miR-155, contribute to EBV-positive DLBCL of the elderly lymphomagenesis by up-regulation NF-κB activation, while North1 and BCL-6 down-regulate the NF-κB pathway activation.
Paper: NF-κB Signaling Pathway and its Potential as a Target for Therapy in Lymphoid Neoplasms. Li Yu, et al. Blood Rev. ;31(2):77-92. PMC5382109, F4
Pathway figure: EBV-mediated critical cellular signaling is shown in HL and EBV-positive DLBCL of the elderly
